Nucleotide catabolism defects

Organism: Homo sapiens
Source: Reactome R-HSA-9735786

Purine nucleotide phosphorylase defects (Aust et al. 1992, Williams et al. 1987) are annotated here.
PMID: 1384322, 3029074

Parent pathway: Diseases of nucleotide metabolism
Child pathways:
- Defective PNP disrupts phosphorolysis of (deoxy)guanosine and (deoxy)inosine

Members (sub-pathways included) (1): PNP